Ligand: [D-Tpi6, Leu13 ψ(CH2NH)-Leu14]bombesin-(6-14)
Type: peptide

Targets:
1. BB2 receptor [GRPR] (antagonist; pIC50 8.8-8.9; human; PMID 19463875)
2. BB2 receptor [Grpr] (antagonist; pIC50 8.0; mouse; PMID 1726427)
3. BB2 receptor [GRPR] (antagonist, selective; pIC50 8.9; human; PMID 19463875)